MMP9: innate immunity interactions
Curated in InnateDB. Organism: Homo sapiens.

EP300 physically associates with MMP9 promoter (physical association; MMP9 DNA). chromatin immunoprecipitation assay, duct epithelial cell, cholangiocarcinoma cell line, PMID 25217963
HDAC1 physically associates with MMP9 promoter (physical association; MMP9 DNA). chromatin immunoprecipitation assay, epithelial cell, connective tissue, PMID 22879913
RELA physically associates with MMP9 promoter (physical association; MMP9 DNA). chromatin immunoprecipitation assay, duct epithelial cell, cholangiocarcinoma cell line, PMID 25217963
RELA physically associates with MMP9 promoter (physical association; MMP9 DNA). chromatin immunoprecipitation assay, epithelial cell, connective tissue, PMID 22879913
SIRT1 physically associates with MMP9 promoter (physical association; MMP9 DNA). chromatin immunoprecipitation assay, duct epithelial cell, cholangiocarcinoma cell line, PMID 25217963